Transcription factor: NUPR1 (nuclear protein 1, transcriptional regulator)
Species: Homo sapiens
Database: TRRUST v2
Content: regulatory links found by sentence-based text mining and checked by hand

Activated targets (2):
- BCL2L1 (BCL2 like 1): PMID 18690848
- CDKN1A (cyclin dependent kinase inhibitor 1A): PMID 18690848, 22858377

Repressed targets (1):
- MSL1 (MSL complex subunit 1): PMID 19650074

Targets, direction not stated (2):
- EP300 (EP300 lysine acetyltransferase): PMID 22858377
- TP53 (tumor protein p53): PMID 22858377
